MNXR199646: reaction in the MetaNetX namespace

Reaction: leinamycin Z2 + Acceptor = 4'-deshydroxyleinamycin + a reduced two electron carrier
Not balanced or not checked.

The same reaction in each source database:
- MetaCyc RXN-22919: leinamycin Z2 + an oxidized electron carrier + H+ => 4'-deshydroxyleinamycin + a reduced two electron carrier
